Ortholog: repetitive interspersed family protein
KEGG ortholog K13851
Symbol: RIF

[Pathways]
* Malaria (map05144)

[References]
* Kyes SA et al. Rifins: a second family of clonally variant proteins expressed on the surface of red cells infected with Plasmodium falciparum. Proc Natl Acad Sci U S A 96:9333-8 (1999) PMID:10430943
